PNO1: innate immunity interactions
Curated in InnateDB. Organism: Homo sapiens.

EED physically associates with PNO1 (physical association). anti bait coimmunoprecipitation, epithelial cell, prostate gland, PMID 24457600
RNF2 (RING1B) physically associates with PNO1 (physical association). coimmunoprecipitation, epithelial cell, prostate gland, PMID 24457600